Pathway figure: Effect of alphavirus infection on cholesterol biosynthesis
Paper: Current Understanding of the Role of Cholesterol in the Life Cycle of Alphaviruses. Ivanildo P. Sousa, et al. Viruses. 2021 Jan;13(1):35. PMC7823518, F1
Candidate Homo sapiens genes, from OCR of the figure and alias matching: INPP5E

Caption: Effect of alphavirus infection on cholesterol biosynthesis. The mevalonate pathway (MVA) is a critical anabolic pathway to cholesterol biosynthesis. MVA pathway metabolites are shown in blue boxes. Dashed arrows represent multiple steps in the MVA pathway. The green symbol (+) denotes a stimulated pathway. The red symbol (-) denotes a blocked pathway. In order to simplify the scheme, many reactions and their reversibility are omitted. FPP, farnesyl diphosphate; HMG-CoA, 3-hydroxy-3-methylglutaryl coenzyme A; IPP, isopentenyl diphosphate; TCA, tricarboxylic acid cycle; SFV, Semliki forest virus; CHIKV, Chikungunya virus; SPDV, Salmon pancreas disease virus.
